Caption: Representative pathway outline for the altered metabolites involved in oxidative stress metabolism in chronic obstructive pulmonary disease (COPD). (a) Fatty acid β-oxidation pathway; (b) purine degradation pathway; (c) Land's cycle/phospholipid metabolism. TCA: tricarboxylic acid; NADH: nicotinamide adenine dinucleotide; FADH2: flavin adenine dinucleotide; IMP: inosine monophosphate; NAPE-PLD: N-acyl phosphatidylethanolamine phospholipase D; lysoPA: lysophosphatidic acid.
Paper: Metabolomics analysis identifies sex-associated metabotypes of oxidative stress and the autotaxin–lysoPA axis in COPD. Shama Naz, et al. Eur Respir J. 2017 Jun;49(6):1602322. PMC5898938, F5
Pathway figure: Representative pathway outline for the altered metabolites involved in oxidative stress metabolism in chronic obstructive pulmonary disease (COPD)
